Reaction: 2-Aminobenzoyl-AVKAG-3-nitrotyrosine + H2O <-> 2-Aminobenzoyl-AVK + AG-3-nitrotyrosine (SABIO-RK)

Streptococcus pyogenes: streptopain (EC 3.4.22.10), speB (P0C0J0). Source: Substrate specificity of the streptococcal cysteine protease (PMID 11553627).
  - H2O + 2-Aminobenzoyl-AVKAG-3-nitrotyrosine => 2-Aminobenzoyl-AVK + AG-3-nitrotyrosine
  values for wildtype, pH 7.0: kcat/Km(2-Aminobenzoyl-AVKAG-3-nitrotyrosine) 4e+04 M^-1 s^-1